SynGO synapse annotation of Ywhag
GO-CAM causal activity model. Organism: Rattus norvegicus.
Rationale: From Results section: The 1.0/1.3 M sucrose interface consists primarily of synaptic plasma membranes with a portion of their postsynaptic membrane and postsynaptic density attached. (...) Using the anti-14-3-3 antiserum as a probe, the immunoreactivity was most concentrated in the M1.0 and synaptic plasma membrane fractions. To characterise further the location of the 14-3-3 in the synaptic membrane preparation, the iodonitrotetrazolium-treated membranes were extracted with 0.2% Triton X-100, and the Triton-soluble and -insoluble components were separated by centrifugation through a layer of 1 M sucrose. (...) The ß/ζ isoforms appeared to be quantitatively solubilised by the treatment, whereas the isoforms γ, ε, and η were present in each of the three fractions at similar concentrations . This suggests that some of the γ, ε, and η isoforms may be associated with postsynaptic densities. To investigate further the association of 14-3-3 isoforms with synapses, we isolated synaptosomes using the Percoll gradient procedure. (...) interface 3 contains many small but often slightly damaged synaptosomes as well as plasma membranes ; interface 4 is highly enriched in intact viable synaptosomes, most of which have attached postsynaptic membranes with postsynaptic densities; (...) The ß and ζ isoforms were not detectable in the membranes in fraction 4, whereas the γ and ε isoforms were present.. Experimental description: From methods section: Brains from adult Sprague-Dawley rats were subfractionated according to a slight modification of the method of Weinberger and Rostas (1986).

Annotated activities:
1. activity of Ywhag [cell fractionation, immunodetection assay, qualitative western immunoblotting: PMID 7964746]
   occurs in: synapse (part of brain) [PMID 7964746]

Gene products: Ywhag